# charybdotoxin
Type: peptide

Targets:
- KCa1.1 [KCNMA1] (channel blocker, non-selective; pIC50 6.6; human; PMID 7543240)
- KCa3.1 [KCNN4] (channel blocker, inhibition; pKd 8.5; human; PMID 10961988)
- KCa3.1 [KCNN4] (channel blocker, non-selective; pIC50 7.6-8.7; human; PMID 9380751, 9730970)
- Kv1.2 [Kcna2] (channel blocker; pKd 7.9; rat; PMID 7517498)
- Kv1.3 [Kcna3] (channel blocker; pKd 8.6; rat; PMID 7517498)
- Kv1.3 [KCNA3] (channel blocker; pKd 7.5-9.7; human; PMID 10961988, 1373731, 2475579)
- Kv1.6 [KCNA6] (channel blocker; pIC50 9.0; human; PMID 2347305)
- Kv1.8 [KCNA10] (channel blocker; pIC50 7.0; human; PMID 10836990)